MNXR99583: Ferroxamine transport via ABC system

Reaction: Ferroxamine C25H46FeN6O8 (MNXM164771) [side 1] + H(+) (MNXM1) [side 1] + ADP (MNXM40333) [side 1] + phosphate (MNXM9) [side 1] = Ferroxamine C25H46FeN6O8 (MNXM164771) [side 2] + ATP (MNXM3) [side 1] + H2O (WATER) [side 1]
Mass and charge balanced. Transport between compartments.

The same reaction in each source database:
- BiGG FERXAabc (Ferroxamine transport via ABC system): ADP C10H12N5O10P2 [cytosol] + H+ [cytosol] + Phosphate [cytosol] + Ferroxamine C25H46FeN6O8 [cytosol] = ATP C10H12N5O13P3 [cytosol] + H2O H2O [cytosol] + Ferroxamine C25H46FeN6O8 [extracellular]
